# Parietal
Organism: Homo sapiens
Source: UniProt tissue, tissue

Members (6):
1. CWF19L1, DIP2B, LRRC4C, NPRL2, NPRL3, SZT2